Visual phototransduction

Organism: Homo sapiens
Source: Reactome R-HSA-2187338; GO: phototransduction, visible light (GO:0007603)

Visual phototransduction is the process by which photon absorption by visual pigment molecules in photoreceptor cells is converted to an electrical cellular response. The events in this process are photochemical, biochemical and electrophysiological and are highly conserved across many species. This process occurs in two types of photoreceptors in the retina, rods and cones. Each type consists of two parts, the outer segment which detects a photon signal and the inner segment which contains the necessary machinery for cell metabolism. Each type of cell functions differently. Rods are very light sensitive but their flash response is slow so they work best in twilight conditions but are not good at detecting objects moving quickly. Cones are less light-sensitive and have a fast flash response so they work best in daylight conditions and are better at detecting fast moving objects than rods.
The visual pigment consists of a chromophore (11-cis-retinal, 11cRAL, A1) covalently attached to a GPCR opsin family member. The linkage is via a Schiff base forming retinylidene protein. Upon photon absorption, 11cRAL isomerises to all-trans retinal (atRAL), changing the conformation of opsin to an activated form which can activate the regulatory G protein transducin (Gt). The alpha subunit of Gt activates phosphodiesterase which hydrolyses cGMP to 5'-GMP. As high level of cGMP keep cGMP-gated sodium channels open, the lowering of cGMP levels closes these channels which causes hyperpolarization of the cell and subsequently, closure of voltage-gated calcium channels. As calcium levels drop, the level of the neurotransmitter glutamate also drops causing depolarization of the cell. This effectively relays the light signal to postsynaptic neurons as electrical signal (Burns & Pugh 2010, Korenbrot 2012, Pugh & Lamb 1993).
11cRAL cannot be synthesised in vertebrates. Vitamin A from many dietary sources is the precursor for 11cRAL. It is taken from food in the form of esters such as retinyl acetate or palmitate or one of four caretenoids (alpha-carotene, beta-carotene, gamma-carotene and beta-cryptoxanthin). Retinoids are transported from the gut to be stored in liver, until required by target organs such as the eye (Harrison & Hussain 2001, Harrison 2005). In the eye, in the form 11cRAL, it is used in the retinoid (visual) cycle to initiate phototransduction and for visual pigment regeneration to ready the photoreceptor for the next phototransduction event (von Lintig 2012, Blomhoff & Blomhoff 2006, von Lintig et al. 2010, D'Ambrosio et al. 2011, Wang & Kefalov 2011, Kefalov 2012, Wolf 2004).
Evidence (PubMed): 11340090, 21350678, 8382952, 16011460, 21111842, 16688755, 20188572, 22074928, 15384919, 22658984, 20430952, 22074927

Part of: Sensory Perception
Contains the pathways:
- Retinoid metabolism and transport (followed by: The canonical retinoid cycle in rods (twilight vision))
- The canonical retinoid cycle in rods (twilight vision)
- The phototransduction cascade
- The retinoid cycle in cones (daylight vision)

Participating genes (sub-pathways included) (99): ABCA4, AGRN, AKR1B10, AKR1C1, AKR1C3, AKR1C4, APOA1, APOA2, APOA4, APOB, APOC2, APOC3, APOE, APOM, AWAT2, BCO1, BCO2, CALM1, CAMKMT, CLPS, CNGA1, CNGB1, CYP4V2, DHRS3, DHRS9, FNTA, FNTB, GNAT1, GNB1, GNB5, GNGT1, GPC1, GPC2, GPC3, GPC4, GPC5, GPC6, GPIHBP1, GRK1, GRK4, GRK7, GUCA1A, GUCA1B, GUCA1C, GUCY2D, GUCY2F, HSD17B1, HSD17B6, HSPG2, LDLR, LPL, LRAT, LRP1, LRP10, LRP12, LRP2, LRP8, METAP1, METAP2, MYO7A, NMT1, NMT2, OPN1LW, OPN1MW, OPN1SW, PDE6A, PDE6B, PDE6G, PLB1, PNLIP, PPEF1, PRKCA, PRKCQ, RBP1, RBP2, RBP3, RBP4, RCVRN, RDH10, RDH11, RDH12, RDH16, RDH5, RDH8, RETSAT, RGS9, RGS9BP, RHO, RLBP1, RPE65, SAG, SDC1, SDC2, SDC3, SDC4, SDR9C7, SLC24A1, STRA6, TTR